Pathway figure: Regulatory Role of Nrf2 Signaling Pathway in Wound Healing Process
Paper: Regulatory Role of Nrf2 Signaling Pathway in Wound Healing Process. Ipek Süntar, et al. Molecules. 2021 May;26(9):2424. PMC8122529, F3
Candidate Homo sapiens genes, from OCR of the figure and alias matching: CUL3, KEAP1, RBX1, GCLM
Candidate Mus musculus genes, from OCR of the figure and alias matching: Cul3, Keap1, Rbx1, 106821731, Gclm

Caption: Nrf2 activation mechanism-canonical pathway associated with the induction of autophagy.
